Uncharacterized HTH-type transcriptional regulator YdjF (ydjF, b1770, UniProt P77721)

Organism: Escherichia coli K-12 MG1655
General function: transcription, DNA-templated

Gene Ontology:
Function: DNA binding; intracellular; sequence-specific DNA binding transcription factor activity; transcription, DNA-templated